One subsystem of Kim2021 - Development of a Genome-Scale Metabolic Model and Phenome Analysis of the Probiotic Escherichia coli Strain Nissle 1917 (BioModels BIOMD0000001062), a genome-scale metabolic model of Escherichia coli: 6 reactions and 9 genes.
The model assigns no subsystems; reactions are grouped by the KEGG pathway of their KEGG reaction, so a group may be only a fragment of its pathway.

reaction | equation | compartment | EC | gene rule | PMID
Glutamate racemase | D-Glutamate ⇌ L-Glutamate | cytosol | 5.1.1.3 | murI [ECOLIN_RS22910] | -
Glutamate dehydrogenase (NADP) | L-Glutamate + H2O + Nicotinamide adenine dinucleotide phosphate ⇌ 2-Oxoglutarate + H+ + Nicotinamide adenine dinucleotide phosphate - reduced + Ammonium | cytosol | 1.4.1.13, 1.4.1.3, 1.4.1.4 | gdhA [ECOLIN_RS09810] or (gltD [ECOLIN_RS18480] and gltB [ECOLIN_RS18475]) | -
UDP-N-acetylmuramoyl-L-alanine synthetase | L-Alanine + ATP + UDP-N-acetylmuramate → UDP-N-acetylmuramoyl-L-alanine + ADP + H+ + Phosphate | cytosol | 6.3.2.8 | murC [ECOLIN_RS00485] | -
UDP-N-acetylmuramoyl-L-alanyl-D-glutamate synthetase | ATP + D-Glutamate + UDP-N-acetylmuramoyl-L-alanine → ADP + H+ + Phosphate + UDP-N-acetylmuramoyl-L-alanyl-D-glutamate | cytosol | 6.3.2.9 | murD [ECOLIN_RS00470] | -
Glutaminase | L-Glutamine + H2O → L-Glutamate + Ammonium | cytosol | 6.3.5.2, 4.3.3.6, 6.3.5.5, 1.4.7.1, 6.3.5.4, 3.5.1.2, 6.3.4.2, 1.4.1.13, 3.5.1.38 | glsA [ECOLIN_RS02870] or glsB [ECOLIN_RS08705] | -
Glutaminase | L-Glutamine + H2O → L-Glutamate + Ammonium | periplasm | 6.3.5.2, 4.3.3.6, 6.3.5.5, 1.4.7.1, 6.3.5.4, 3.5.1.2, 6.3.4.2, 1.4.1.13, 3.5.1.38 | ansB [ECOLIN_RS16445] | -

Genes: murI, murC, murD, glsA, glsB, ansB, gdhA, gltD, gltB

Subsystem: D-Glutamine and D-glutamate metabolism